Organism: Homo sapiens

Regulation collected from pathway and interaction resources:
1. Binding partners, no direction known: CD69 [HuRI, IntAct; PMID 25416956, 32296183]; LDLRAD1 [HuRI, IntAct; PMID 25416956, 31515488, 32296183]

Intercellular roles and location: intracellular, plasma membrane transmembrane, transmembrane, transmembrane predicted

Target: TMEM190
Identifier: Q8WZ59
Protein name: Transmembrane protein 190